Candidate Homo sapiens genes, from OCR of the figure and alias matching: MST1, STK4, STK3, CCN2, YAP1, YWHAQ, TEAD1, TEAD2, TEAD3, TEAD4

Caption: . Model depicting Hippo signaling pathway regulation in acute disc injury-induced IDD.
Paper: Dysregulation of YAP by the Hippo pathway is involved in intervertebral disc degeneration, cell contact inhibition, and cell senescence. Cong Zhang, et al. Oncotarget. 2018 Jan 5;9(2):2175-2192. PMC5788631, F12
Pathway figure: Dysregulation of YAP by the Hippo pathway is involved in intervertebral disc degeneration, cell contact inhibition, and cell senescence
